Left side:
- (8Z,11Z,14Z,17Z)-eicosatetraenoyl-CoA [(8Z,11Z,14Z,17Z)-icosatetraenoyl-CoA(4−)]: CHEBI:74265; formula C41H62N7O17P3S, charge -4; SMILES CC/C=C\C/C=C\C/C=C\C/C=C\CCCCCCC(=O)SCCNC(=O)CCNC(=O)[C@H](O)C(C)(C)COP(=O)([O-])OP(=O)([O-])OC[C@H]1O[C@@H](n2cnc3c(N)ncnc32)[C@H](O)[C@@H]1OP(=O)([O-])[O-]
- AH2 [hydrogen donor]: CHEBI:17499; formula H2R, charge 0; SMILES [H]*[H]
- O2 [dioxygen]: CHEBI:15379; formula O2, charge 0; SMILES O=O
Right side:
- (5Z,8Z,11Z,14Z,17Z)-eicosapentaenoyl-CoA [(5Z,8Z,11Z,14Z,17Z)-icosapentaenoyl-CoA(4−)]: CHEBI:73862; formula C41H60N7O17P3S, charge -4; SMILES CC/C=C\C/C=C\C/C=C\C/C=C\C/C=C\CCCC(=O)SCCNC(=O)CCNC(=O)[C@H](O)C(C)(C)COP(=O)([O-])OP(=O)([O-])OC[C@H]1O[C@@H](n2cnc3c(N)ncnc32)[C@H](O)[C@@H]1OP(=O)([O-])[O-]
- A [hydrogen acceptor]: CHEBI:13193; formula R, charge 0; SMILES *
- 2 x H2O [water]: CHEBI:15377; formula H2O, charge 0; SMILES O
Reaction SMILES (left to right): CC/C=C\C/C=C\C/C=C\C/C=C\CCCCCCC(=O)SCCNC(=O)CCNC(=O)[C@H](O)C(C)(C)COP(=O)([O-])OP(=O)([O-])OC[C@H]1O[C@@H](N2C=NC3=C2N=CN=C3N)[C@H](O)[C@@H]1OP(=O)([O-])[O-].[H]*[H].O=O>>CC/C=C\C/C=C\C/C=C\C/C=C\C/C=C\CCCC(=O)SCCNC(=O)CCNC(=O)[C@H](O)C(C)(C)COP(=O)([O-])OP(=O)([O-])OC[C@H]1O[C@@H](N2C=NC3=C2N=CN=C3N)[C@H](O)[C@@H]1OP(=O)([O-])[O-].*.[H]O[H].[H]O[H]
Status: approved, chemically balanced.

Literature: PMID:10769175

These participants make up RHEA:36887: (8Z,11Z,14Z,17Z)-eicosatetraenoyl-CoA + AH2 + O2 = (5Z,8Z,11Z,14Z,17Z)-eicosapentaenoyl-CoA + A + 2 H2O
General form of 1 reaction(s):
- (8Z,11Z,14Z,17Z)-eicosatetraenoyl-CoA + 2 Fe(II)-[cytochrome b5] + O2 + 2 H(+) = (5Z,8Z,11Z,14Z,17Z)-eicosapentaenoyl-CoA + 2 Fe(III)-[cytochrome b5] + 2 H2O (RHEA:46420)
